Organism: Xylella fastidiosa (strain 9a5c)

Sub-pathway: L-cysteine from L-serine
Step 1 of 2: Serine O-succinyltransferase, gene metX (XF_2465), UniProt Q9PAN0, EC 2.3.1.-
  succinyl-CoA + L-serine = O-succinyl-L-serine + CoA [RHEA:52820]
  Location: Cytoplasm
  Evidence for the pathway: by sequence model

Pathway: L-cysteine biosynthesis (amino-acid biosynthesis) in Xylella fastidiosa (strain 9a5c).
